MNXR99904: Beta-glucose 6-phosphate:pi antiporter, chloroplast

Reaction: beta-D-glucose 6-phosphate [side 1] + phosphate [side 2] = beta-D-glucose 6-phosphate [side 2] + phosphate [side 1]
Mass and charge balanced. Transport between compartments.

The same reaction in each source database:
- BiGG G6PB_pi_th (Beta-glucose 6-phosphate:pi antiporter, chloroplast): Phosphate [cytosol] + Beta D glucose 6 phosphate C6H11O9P [chloroplast] = Beta D glucose 6 phosphate C6H11O9P [cytosol] + Phosphate [chloroplast]
- ModelSEED rxn29095 (TRANS-RXN-33.cp; beta-glucose 6-phosphate:pi antiporter): Phosphate [inside] + beta-D-Glucose 6-phosphate [outside] = Phosphate [outside] + beta-D-Glucose 6-phosphate [inside]
- ModelSEED rxn34373 (beta-glucose 6-phosphate:pi antiporter, chloroplast; R_G6PB_LPAREN_pi_RPAREN_th; TRANS-RXN-33.cp; beta-glucose 6-phosphate:pi antiporter): Phosphate [outside] + beta-D-Glucose 6-phosphate [inside] = Phosphate [inside] + beta-D-Glucose 6-phosphate [outside]
